EC 2.3.1.127: ornithine N-benzoyltransferase (BRENDA)
Reaction: 2 benzoyl-CoA + L-ornithine = 2 CoA + N2,N5-dibenzoyl-L-ornithine
Class: Transferases > Acyltransferases > Transferring groups other than aminoacyl groups
Synonyms: ornithine N-acyltransferase, ornithine N-benzoyltransferase

Protein:
- chicken; Gallus gallus [Seymour 1987]
- goose; Anser sp. [Seymour 1987]
- japanese quail; Coturnix japonica [Seymour 1987]
- muscovy duck; Cairina moschata [Seymour 1987]
- turkey; Meleagris gallopavo [Seymour 1987]

Natural substrates and products:
- benzoyl-CoA + L-ornithine -> CoA + N2,N5-dibenzoyl-L-ornithine (product: i.e. ornithuric acid); Coturnix japonica [Seymour 1987]

Substrates and products:
- glycine, taurine, glutamine and glutamic acid are not substrates; Coturnix japonica [Seymour 1987]
- benzoyl-CoA + arginine -> CoA + ornithuric acid; Coturnix japonica [Seymour 1987]
- benzoyl-CoA + lysine -> ? (weak acyl acceptor in vitro); Coturnix japonica [Seymour 1987]

Inhibitors (-):
- isoleucine (markedly inhibition when arginine but not when ornithine is the acyl acceptor); Coturnix japonica [Seymour 1987]

Specific activity:
- 0.0045 µmol/min/mg; Coturnix japonica [Seymour 1987]

Localisation:
- mitochondrion (renal and hepatic); Coturnix japonica [Seymour 1987]

Source tissue:
- kidney; Gallus gallus, Meleagris gallopavo, Anser sp., Cairina moschata, Coturnix japonica [Seymour 1987]
- liver (only low levels of activity); Coturnix japonica [Seymour 1987]

Purification:
- partial; Coturnix japonica [Seymour 1987]

References:
[Seymour 1987] Seymour, M.A.; Millburn, P.; Tait, G.H. Renal biosynthesis of ornithuric acid in quail (1987), Biochem. Soc. Trans., 15, 1108-1109.